Curated chemical-gene interactions, Comparative Toxicogenomics Database
Organism: Homo sapiens

The compound analog results in increased activity of protein:
- NR1I3 (PMID 26231822)

The compound results in increased activity of protein:
- NR1I3 (PMID 26231822)

Interactions in context:
- the compound inhibits the reaction [Metribolone results in increased activity of AR protein] (PMID 18324785)

Compound: 2,3,4',6-tetrachlorobiphenyl (MeSH C052915)
